EC 4.4.1.15: D-cysteine desulfhydrase (BRENDA) (part 2 of 2)
Reaction: D-cysteine + H2O = Sulfide + NH3 + pyruvate

Protein in Escherichia coli W3110 / ATCC 27325: deltatrpED102/F'deltatrpED102 [Nagasawa 1988, Nagasawa 1985]
Natural substrates and products in Escherichia coli W3110 / ATCC 27325: D-cysteine + H2O -> sulfide + NH3 + pyruvate [Nagasawa 1988, Nagasawa 1985]
Substrates and products in Escherichia coli W3110 / ATCC 27325: 3-chloro-D-alanine + H2O -> pyruvate + NH3 + Cl- [Nagasawa 1988]; O-acetyl-D-serine + H2O -> ? (alpha,beta-elimination reaction) [Nagasawa 1988]; O-acetyl-D-serine + sulfide -> D-cysteine + ? (beta-replacement reaction) [Nagasawa 1988]; 3-chloro-D-alanine + H2O -> pyruvate + NH3 + Cl- (alpha,beta-elimination, more effective substrate than D-cysteine) [Nagasawa 1985]; 3-chloro-D-alanine + thioglycolic acid -> S-carboxymethyl-D-cysteine (i.e. mercaptoacetic acid, beta-replacement reaction; product: product is further metabolized to form pyruvate) [Nagasawa 1985]; D-cysteine + H2O -> sulfide + NH3 + pyruvate (alpha,beta-elimination) [Nagasawa 1985]; L-cysteine is not utilized [Nagasawa 1985]

Protein in Nicotiana tabacum: tobacco, var. Samsun [Rennenberg 1987]
Natural substrates and products in Nicotiana tabacum: D-cysteine + H2O -> sulfide + NH3 + pyruvate (plant sulfur metabolism) [Rennenberg 1987]
Substrates and products in Nicotiana tabacum: D-cysteine + H2O -> sulfide + NH3 + pyruvate [Rennenberg 1987]
Inhibitors (-) in Nicotiana tabacum: NH4+ [Rennenberg 1987]; pyruvate [Rennenberg 1987]
Localisation in Nicotiana tabacum: cytoplasm [Rennenberg 1987]
Source tissue in Nicotiana tabacum: cell culture [Rennenberg 1987]

Protein in Pseudomonas putida CR 1-1: studied in [Nagasawa 1988]
Natural substrates and products in Pseudomonas putida CR 1-1: D-cysteine + H2O -> sulfide + NH3 + pyruvate [Nagasawa 1988]
Substrates and products in Pseudomonas putida CR 1-1: 3-chloro-D-alanine + H2O -> pyruvate + NH3 + Cl- [Nagasawa 1988]

Protein in Phormidium uncinatum: studied in [Bagchi 1997]
Natural substrates and products in Phormidium uncinatum: D-cysteine + H2O -> sulfide + NH3 + pyruvate [Bagchi 1997]
Purification in Phormidium uncinatum: partial, does not bind to Blue-Sepharose affinity resin [Bagchi 1997]

Protein in Citrobacter freundii / Enterobacter cloacae / Klebsiella pneumoniae: studied in [Nagasawa 1985]
Natural substrates and products in Citrobacter freundii / Enterobacter cloacae / Klebsiella pneumoniae: D-cysteine + H2O -> sulfide + NH3 + pyruvate [Nagasawa 1985]
Substrates and products in Citrobacter freundii / Enterobacter cloacae / Klebsiella pneumoniae: L-cysteine is not utilized [Nagasawa 1985]

Protein in Pseudomonas putida UW4: studied in [Todorovic 2008]
Natural substrates and products in Pseudomonas putida UW4: D-cysteine + H2O -> sulfide + NH3 + pyruvate [Todorovic 2008]; Site-directed mutagenesis shows that altering two amino acid residues at the same positions within the active site of tive site served to change the enzyme from D-cysteine desulfhydrase to deaminase from Pseudomonas putida UW4 the enzyme is converted into D-cysteine desulfhydrase. [Todorovic 2008]

Protein in Methylorubrum extorquens DSM 1338: dcyD (C5AQP6) [Ekimova 2018]
Substrates and products in Methylorubrum extorquens DSM 1338: D-cysteine + H2O -> sulfide + NH3 + pyruvate [Ekimova 2018]; no substrate: L-cysteine, 1-aminocyclopropane-1-carboxylate [Ekimova 2018]

Protein in Phormidium uncinatum CU 1462/7: studied in [Bagchi 1997]
Natural substrates and products in Phormidium uncinatum CU 1462/7: D-cysteine + H2O -> sulfide + NH3 + pyruvate [Bagchi 1997]

Protein in Synechococcus elongatus PCC 7942: strain PCC7942 [Jain 2006]
Substrates and products in Synechococcus elongatus PCC 7942: D-cysteine + H2O -> sulfide + NH3 + pyruvate [Jain 2006]

Protein in Triticum aestivum: studied in [Li 2018]
Function in Triticum aestivum: physiological function (overexpression in Arabidopsis thaliana. Compared with wild-type plants, seed germination, root growth, and stomatal closure of the overexpressing plants are more sensitive to abscisic acid, resulting from upregulation of ABA-responsive genes such as PYR1, ABI1, ABI2, HAB1, HAB2, SnRK2, ABF2, and ABF4. Ooverexpressing plants do not show higher drought resistance than wild-type) [Li 2018]

Protein in Arabidopsis thaliana Col-0: DCD (F4HYF3) [Jin 2011]

References:
[Nagasawa 1988] Nagasawa, T.; Ishii, T.; Yamada, H. Physiological comparison of D-cysteine desulfhydrase of Escherichia coli with 3-chloro-D-alanine dehydrochlorinase of Pseudomonas putida CR 1-1 (1988), Arch. Microbiol., 149, 413-416.
[Bagchi 1997] Bagchi, D.; Verma, D. Partial purification and regulation of sulfur metabolizing enzymes in a cyanobacterium Phormidium uncinatum (1997), Indian J. Exp. Biol., 35, 876-880.
[Nagasawa 1985] Nagasawa, T.; Ishii, T.; Kumagai, H.; Yamada, H. D-Cysteine desulfhydrase of Escherichia coli. Purification and characterization (1985), Eur. J. Biochem., 153, 541-551.
[Rennenberg 1987] Rennenberg, H.; Arabatzis, N.; Grundel, I. Cysteine desulphydrase activity in higher plants: evidence for the action of L- and D-cysteine specific enzymes (1987), Phytochemistry, 26, 1583-1589.
[Jain 2006] Jain, A.; Verma, D.; Bagchi, D. Catalytic and regulatory properties of sulphur metabolizing enzymes in cyanobacterium Synechococcus elongatus PCC 7942 (2006), Indian J. Exp. Biol., 44, 767-772.
[Todorovic 2008] Todorovic, B.; Glick, B.R. The interconversion of ACC deaminase and D-cysteine desulfhydrase by diected mutagenesis (2008), Planta, 229, 193-205.
[Jin 2011] Jin, Z.; Shen, J.; Qiao, Z.; Yang, G.; Wang, R.; Pei, Y. Hydrogen sulfide improves drought resistance in Arabidopsis thaliana (2011), Biochem. Biophys. Res. Commun., 414, 481-486.
[Ekimova 2018] Ekimova, G.; Fedorov, D.; Tani, A.; Doronina, N.; Trotsenko, Y. Distribution of 1-aminocyclopropane-1-carboxylate deaminase and d-cysteine desulfhydrase genes among type species of the genus Methylobacterium (2018), Antonie van Leeuwenhoek, 111, 1723-1734 .
[Li 2018] Li, H.; Zhang, Y.; Li, X.; Xue, R.; Zhao, H. Identification of wheat D-cysteine desulfhydrase (TaD-CDes) required for abscisic acid regulation of seed germination, root growth, and stomatal closure in Arabidopsis (2018), J. Plant Growth Regul., 37, 1175-1184 .